TMED9: pathway-derived functional interactions
Reactome functional interaction network. Organism: Homo sapiens.

TMED9 is functionally linked, without direction, to [same complex, shared input] ACTR10, ACTR1A, ANK1, ANK2, ANK3, ARCN1, ARF4, ARFGAP1, ARFGAP2, ARFGAP3, BET1, BET1L, BNIP1, CAPZA1, CAPZA2, CAPZA3, CAPZB, CD55, CD59, CENPE, COG1, COG2, COG3, COG4, COG5, COG6, COG7, COG8, COPA, COPB1, COPB2, COPE, COPG1, COPG2, COPZ1, COPZ2, DCTN1, DCTN2, DCTN3, DCTN4, DCTN5, DCTN6, DYNC1H1, DYNC1I1, DYNC1I2, DYNC1LI1, DYNC1LI2, DYNLL1, DYNLL2, FOLR1, GBF1, GOLGA2, GOLGB1, GORASP1, GOSR1, GOSR2, INS, KDELR1, KDELR2, KDELR3, KIF11, KIF15, KIF18A, KIF22, KIF23, KIF26A, KIF2A, KIF2B, KIF2C, KIF3A, KIF3B, KIF3C, KIF4A, KIF4B, KIF5A, KIFAP3, KLC1, KLC2, NBAS, RAB1B, RACGAP1, RINT1, SEC22B, SPTA1, SPTAN1, SPTB, SPTBN1, SPTBN2, SPTBN4, SPTBN5, STX18, STX5, SURF4, TMED10, TMED2, TMED3, TMED7, TMEM115, USE1, USO1, YKT6, ZW10.